# BDV syndrome
KEGG disease H02760
Category: Inherited metabolic disorder

BDV syndrome is a novel syndrome characterized by morbid obesity, intellectual disability, abnormal glucose homeostasis and hypogonadotrophic hypogonadism. It has been reported that mutations in CPE cause this syndrome. CPE encodes carboxypeptidase E, an enzyme that converts proneuropeptides and propeptide hormones to bioactive forms. It is widely expressed in the endocrine and central nervous system.

## Genes
- CPE (carboxypeptidase E)

## Classification
- Human diseases in ICD-11 classification > 05 Endocrine, nutritional or metabolic diseases > Endocrine diseases > Other disorders of glucose regulation or pancreatic internal secretion > 5A4Y  Other specified disorders of glucose regulation or pancreatic internal secretion

## Cross-references
- ICD-11: 5A4Y
- OMIM: 619326

## References
- Alsters SI et al. Truncating Homozygous Mutation of Carboxypeptidase E (CPE) in a Morbidly Obese Female with Type 2 Diabetes Mellitus, Intellectual Disability and  Hypogonadotrophic Hypogonadism. PLoS One 10:e0131417 (2015) doi:10.1371/journal.pone.0131417
- Bosch E et al. BDV Syndrome: An Emerging Syndrome With Profound Obesity and Neurodevelopmental Delay Resembling Prader-Willi Syndrome. J Clin Endocrinol Metab 106:3413-3427 (2021) doi:10.1210/clinem/dgab592
